Organism: Homo sapiens

Regulation collected from pathway and interaction resources:
JAM3 (Junctional adhesion molecule C) acts on [this gene product] [Baccin2019, CellCall, CellPhoneDB, HPRD, KEGG, Lit-BM-17, Wang, Wojtowicz2020, connectomeDB2020; PMID 24357068, 11823489, 21982860]
PARD3 (Partitioning defective 3 homolog) activates [this gene product] [Cellinker, DOMINO, HINT, SPIKE, Wang; PMID 17916321, 17057644, 12953056]
[this gene product] ([this gene product]) acts on [this gene product] [Baccin2019, CellChatDB, ICELLNET, Lit-BM-17; PMID 35922511, 21982860]
TJP1 (Tight junction protein 1) acts on [this gene product] [Cellinker, HPRD, Wang; PMID 17916321, 12953056]
F11R (Junctional adhesion molecule A) acts on [this gene product] [Baccin2019, CellCall, ICELLNET, KEGG, Wang, connectomeDB2020; PMID 25119047]
ITGA4 (Integrin alpha-4) acts on [this gene product] [Cellinker, Wang; PMID 12070135]
Signalling regulators without a cited paper, each inhibits [this gene product]: PPP2CA, PPP2CB, PPP2R1A, PPP2R1B [Wang]
Signalling regulators without a cited paper, each activates [this gene product]: PRKCA, PRKCB, PRKCD, PRKCE, PRKCG, PRKCH, PRKCQ [Wang]

Intercellular roles and location: adhesion, cell adhesion, cell surface, cell surface ligand, extracellular, intracellular, ligand, plasma membrane, plasma membrane transmembrane, tight junction, transmembrane

Target: JAM2
Identifier: P57087
Protein name: Junctional adhesion molecule B